Organism: Mycobacterium bovis (strain BCG / Tokyo 172 / ATCC 35737 / TMC 1019)

Sub-pathway: CTP from UDP
Step 2 of 2: CTP synthase, gene pyrG (JTY_1712), UniProt C1ANX1, EC 6.3.4.2
  UTP + L-glutamine + ATP + H2O = CTP + L-glutamate + ADP + phosphate + 2 H(+) [RHEA:26426]
  L-glutamine + H2O = L-glutamate + NH4(+) [RHEA:15889]
  UTP + NH4(+) + ATP = CTP + ADP + phosphate + 2 H(+) [RHEA:16597]
  Regulation: Allosterically activated by GTP, when glutamine is the substrate; GTP has no effect on the reaction when ammonia is the substrate. The allosteric effector GTP functions by stabilizing the protein conformation that binds the tetrahedral intermediate(s) formed during glutamine hydrolysis. Inhibited by the product CTP, via allosteric rather than competitive inhibition.
  Function: Catalyzes the ATP-dependent amination of UTP to CTP with either L-glutamine or ammonia as the source of nitrogen. Regulates intracellular CTP levels through interactions with the four ribonucleotide triphosphates.
  Evidence for the pathway: by sequence model

Pathway: CTP biosynthesis via de novo pathway (pyrimidine metabolism) in Mycobacterium bovis (strain BCG / Tokyo 172 / ATCC 35737 / TMC 1019).
